Possible Homo sapiens genes, matched automatically to the figure's text: PTPN5

Caption: Biosynthetic pathway of ALA.In Arabidopsis and all other higher plants, algae and bacteria (with the exception for α-proteobacteria), ALA is synthesized from glutamate (Glu) via the so-called C5pathway consisting of three enzymatic steps. In the shaded boxes, the corresponding enzyme names are given with abbreviations (in parentheses).
Paper: Tetrapyrrole Metabolism in Arabidopsis thaliana. Ryouichi Tanaka, et al. Arabidopsis Book. 2011;9:e0145. PMC3268503, F4
Pathway figure: Biosynthetic pathway of ALA.In Arabidopsis and all other higher plants, algae and bacteria (with the exception for Alpha-proteobacteria), ALA is synthesized from glutamate (Glu) via the so-called C5pathway consisting of three enzymatic steps
